Increase, Cancer
Key event 885, AOP-Wiki

Level of organisation: Tissue
Component: object Neoplasms (D009369), action increased
Upstream events: Increase, Mutations; Alkylation, DNA; Epithelial Mesenchymal Transition; General Apoptosis; N/A, hypoxia
Taxa (evidence): Homo sapiens (high), Mus musculus (high), Rattus norvegicus (high)
Life stages: All life stages (high)
Sex: Unspecific (high)

Part of:
- Alkylation of DNA leading to cancer 1 (AOP 139, as adverse outcome)
- Alkylation of DNA leading to cancer 2 (AOP 141, as adverse outcome)
- Succinate dehydrogenase inactivation leads to cancer by promoting EMT (AOP 474, as adverse outcome)
- Reactive Oxygen Species (ROS) formation leads to cancer via inflammation pathway (AOP 505, as adverse outcome)
- Reactive Oxygen (ROS) formation leads to cancer via Peroxisome proliferation-activated receptor (PPAR) pathway (AOP 513, as adverse outcome)
- Succinate dehydrogenase inactivation leads to cancer through hypoxic-like mechanisms (AOP 546, as adverse outcome)

How it works:
Cancer is a general key event for related diseases each exhibiting uncontrolled proliferation of abnormal cells (for review see Hanahan and Weinberg 2011). A cancer often is initially associated with a specific organ, with malignant tumors developing ability to metastasize, or travel to other areas of the body. Most cancers develop from genetic mutations in normal cells, although a minority of cancers are hereditary. Exposure to chemical stressors, radiation, tobacco smoke, or viruses can increase the likelihood that cancer will develop.
Cancer cells proliferate due to capabilities summarized by Hanahan and Weinberg (2011):
- Sustained proliferation signaling – by deregulating normal cell signals, cancer cells can sustain chronic proliferation.
- Evading growth suppressors – by evading activities of tumor suppressor genes, cancer cells continue to proliferate.
- Activating invasion and metastasis – by altering shape and attachment to cells in the extracellular matrix, cancer cells gain ability to move to other locations.
- Enabling replicative immortality – by disabling senescence pathways, cancer cells have extended lifespans.
- Inducing angiogenesis – by enabling neovasculature, cancer cells receive nutrients and oxygen and get rid of waste products.
- Resisting cell death – by evading apotosis and necrosis defense pathways, cancer cells avoid elimination.

How it is measured or detected:
Most carcinogenicity studies are conducted with rodents (see OECD 2018; Zhou et al. 2023 for methods) or in-vitro with mammalian cell lines (see OECD 2023 for methods). Cancer is usually detected by biopsy or histopathological examination of tissue. Gene expression levels can also be assessed, as increased transcription of known genes have been associated with specific cancers (ex. Tumor Necrosis Factor (Pavet et al. 2014); Heat Shock Factors (Vihervaara and Sistonen 2014; Androgen Receptor (Heinlein and Chang 2004)).

Taxonomic applicability:
Life Stage: All life stages. Older individuals are more likely to manifest this key event (adults > juveniles > embryos).
Sex: Applies to both males and females.
Taxonomic: Appears to be present broadly, with representative studies including mammals (humans, lab mice, lab rats), teleost fish, and invertebrates (cladocerans, mussels).

References:
Abraha, A.M. and Ketema, E.B. 2016. Apoptotic pathways as a therapeutic target for colorectal cancer treatment. World Journal of Gastrointestinal Oncology 8 (8): 583-491
European Parliament. 2022. Directive 2004/37/EC of the European Parliament on the protection of workers from the risks related to exposure to carcinogens, mutagens or reprotoxic substances at work. Retrieved 3 August 2023 from http://data.europa.eu/eli/dir/2004/37/2022-04-05
Hanahan, D. and Weinberg, R.A. 2011. Hallmarks of cancer: the next generation. Cell 144(5): 646-674.
Heinlein, C.A. and Chang, C. 2004. Androgen receptor in prostate cancer. Endocrine Reviews 25: 276-308.
OECD. 2018. Test no. 451: OECD Guideline for the Testing of Chemicals: Carcinogenicity Studies. OECD Publishing, Paris. Retrieved 3 August 2023 from https://www.oecd.org/env/test-no-451-carcinogenicity-studies-9789264071186-en.htm
OECD. 2023. Test No. 487: In Vitro Mammalian Cell Micronucleus Test, OECD Guidelines for the Testing of Chemicals, Section 4, OECD Publishing, Paris. Retrieved 3 August 2023 from https://doi.org/10.1787/9789264264861-en.htm
OSHA. 2023. Carcinogens. Retrieved 3 August 2023 from https://www.osha.gov/carcinogens/standards
Pavet, V., Shlyakhtina, Y., He, T., Ceschin, D.G., Kohonen, P., Perala, M., Kallioniemi, O., and Gronemeyer, H. 2014. Plasminogen activator urokinase expression reveals TRAIL responsiveness and support fractional survival of cancer cells. Cell Death and Disease 5: e1043.
Vihervaara, A. and Sistonen, L. 2014. HSF1 at a glance. Journal of Cell Scientce 127: 261-266.
Zhou, Y., Xia, J., Xu, S., She, T., Zhang, Y., Sun, Y., Wen, M., Jiang, T., Xiong, Y., and Lei, J. 2023. Experimental mouse models for translational human cancer research. Frontiers in Immunology 14: 1095388.